Ortholog: UDP-N-acetyl-D-glucosamine:ribostamycin N-acetyl-D-glucosaminyltransferase
KEGG ortholog K13556
Symbol: neoK
EC: 2.4.1.285

## Reactions catalysed
- UDP-N-acetyl-alpha-D-glucosamine + Ribostamycin <=> UDP + 2'''-N-Acetyl-6'''-deamino-6'''-hydroxyneomycin C (R08900)

## Pathways
- Neomycin, kanamycin and gentamicin biosynthesis (map00524)
- Biosynthesis of secondary metabolites (map01110)

## Functional classification
- Enzymes > 2. Transferases > 2.4  Glycosyltransferases > 2.4.1  Hexosyltransferases > 2.4.1.285  UDP-GlcNAc:ribostamycin N-acetylglucosaminyltransferase

## References
- Kudo F et al. Biosynthesis of 2-deoxystreptamine by three crucial enzymes in Streptomyces fradiae NBRC 12773. J Antibiot (Tokyo) 58:766-74 (2005) doi:10.1038/ja.2005.104
- Kudo F and Eguchi T. Biosynthetic enzymes for the aminoglycosides butirosin and neomycin. Methods Enzymol 459:493-519 (2009) doi:10.1016/S0076-6879(09)04620-5
- Kudo F and Eguchi T. Biosynthetic genes for aminoglycoside antibiotics. J Antibiot (Tokyo) 62:471-81 (2009) doi:10.1038/ja.2009.76
